Ffar1, free fatty acid receptor 1 (Mus musculus)
================================================

Lipid-related gene in the LIPID MAPS Proteome Database (LMP003243). Gene ID 233081. UniProt Q76JU9.

Synonyms: Gpr40
Alternate names: free fatty acid receptor 1; G protein-coupled receptor 40; G-protein coupled receptor 40; G protein-coupled receptor GPR40
Map Location: 7 B1 7
Disruption Phenotype: No visible phenotype at birth and during the following six weeks. Male mice tend to develop a slightly decreased glucose tolerance after 13 weeks of age, but this is not observed with female mice. Insulin secretion in response to glucose is unchanged in mutant mice, but it is not potentiated by fatty acids, contrary to what is observed with wild-type mice. On the other hand, wild-type and mutant mice display the same inhibition of the first phase of glucose-stimulated insulin secretion after prolonged exposure to fatty acids or exposure to a high-fat diet (PubMed:17395749 and PubMed:18559658). Compared to wild-type, mutant mice that are kept on a high-fat diet display a decrease of the second phase of glucose-stimulated insulin secretion (PubMed:18559658). Mutant mice do not display increased secretion of glucagon-like peptide 1 (GLP-1) in response to oral absorption of corn oil and display slightly increased blood glucose levels after oral absorption of corn oil (PubMed:23403053). Besides, mutant mice display decreased bone density (PubMed:23335512). {ECO:0000269 PubMed:17395749, ECO:0000269 PubMed:18559658, ECO:0000269 PubMed:23335512, ECO:0000269 PubMed:23403053}.
Enzyme Regulation: Is also activated by synthetic agonists, such as AM-8182, AM-6331 and TAK-875 (fasiglifam). AM-8182 is a full agonist, while AM-6331 and TAK-875 (fasiglifam) are partial agonists that potentiate the activity of the endogenous ligands, such as alpha-linolenic acid and gamma-linolenic acid. {ECO:0000269 PubMed:23403053, ECO:0000269 PubMed:24130766}.
Function: G-protein coupled receptor for medium and long chain saturated and unsaturated fatty acids that plays an important role in glucose homeostasis. Fatty acid binding increases glucose- stimulated insulin secretion, and may also enhance the secretion of glucagon-like peptide 1 (GLP-1). May also play a role in bone homeostasis; receptor signaling activates pathways that inhibit osteoclast differentiation (PubMed:23335512). Ligand binding leads to a conformation change that triggers signaling via G-proteins that activate phospholipase C, leading to an increase of the intracellular calcium concentration. Seems to act through a G(q) and G(i)-mediated pathway. {ECO:0000269 PubMed:12629551, ECO:0000269 PubMed:16044321, ECO:0000269 PubMed:17395749, ECO:0000269 PubMed:18559658, ECO:0000269 PubMed:23335512, ECO:0000269 PubMed:23403053, ECO:0000269 PubMed:24130766}.
Similarity: Belongs to the G-protein coupled receptor 1 family. {ECO:0000255 PROSITE-ProRule:PRU00521}.
Subcellular Location: Cell membrane {ECO:0000269 PubMed:16044321, ECO:0000269 PubMed:24130766}; Multi-pass membrane protein {ECO:0000255}.
Tissue Specificity: Expressed in pancreatic islet beta cells (at protein level) (PubMed:16044321). Expressed in pancreatic islet beta cells. {ECO:0000269 PubMed:12496284, ECO:0000269 PubMed:16044321}.
KEGG pathways: Insulin secretion
Reactome pathways: Fatty Acids bound to GPR40 (FFAR1) regulate insulin secretion; Free fatty acid receptors
GO function: G-protein coupled receptor activity (IEA); lipid binding (IEA)
GO process: glucose homeostasis (IMP); insulin secretion (IMP)
GO component: integral component of membrane (IEA); plasma membrane (IEA)
Domains: G protein-coupled receptor 40-related receptor; G protein-coupled receptor, rhodopsin-like; GPCR, rhodopsin-like, 7TM; GPR40 receptor fatty acid